EC 1.4.1.9: leucine dehydrogenase (BRENDA) (part 3 of 4)
Reaction: L-leucine + H2O + NAD+ = 4-methyl-2-oxopentanoate + NH3 + NADH + H+

Zhao, Y.; Wakamatsu, T.; Doi, K.; Sakuraba, H.; Ohshima, T. A psychrophilic leucine dehydrogenase from Sporosarcina psychrophila: purification, characterization, gene sequencing and crystal structure analysis (2012), J. Mol. Catal. B, 83, 65-72.
Organisms: Sporosarcina psychrophila, Sporosarcina psychrophila DSM 3
Natural substrates and products: L-leucine + H2O + NAD+ -> 4-methyl-2-oxopentanoate + NH3 + NADH + H+ [Sporosarcina psychrophila, Sporosarcina psychrophila DSM 3]
Cofactors: NAD+ [Sporosarcina psychrophila]; NADH [Sporosarcina psychrophila]
KM: 0.015 mM for NAD+ (pH 10.5, 20°C) [Sporosarcina psychrophila]; 0.65 mM for L-leucine (pH 10.5, 20°C) [Sporosarcina psychrophila]
kcat: 10 s-1 for L-leucine (pH 10.5, 20°C) [Sporosarcina psychrophila]
Specific activity: 0.074 µmol/min/mg (strain DSM 3, pH 10.5, 25°C) [Sporosarcina psychrophila]; 53.8 µmol/min/mg (purified enzyme, pH 10.5, 25°C) [Sporosarcina psychrophila]
Subunits: homooctamer (8 * 43000, SDS-PAGE) [Sporosarcina psychrophila]
Molecular weight: 43000 Da (8 * 43000, SDS-PAGE) [Sporosarcina psychrophila]; 340000 Da (gel filtration) [Sporosarcina psychrophila]
pH optimum: 9 (amination of 4-methyl-2-oxopentanoate) [Sporosarcina psychrophila]; 11 (deamination of l-leucine) [Sporosarcina psychrophila]
Temperature optimum: 50 °C [Sporosarcina psychrophila]
Temperature range: 50 °C (highest activity at 50°C, 10% of maximal activity at 0°C) [Sporosarcina psychrophila]
pH stability: 5-11 (purified enzyme, fully stable at 25°C) [Sporosarcina psychrophila]
Thermal stability: 25 °C (purified enzyme, fully stable at pH 5.0-11.0) [Sporosarcina psychrophila]; 40 °C (purified enzyme, 40 min, fully stable) [Sporosarcina psychrophila]; 50 °C (purified enzyme, half-life is 30 min) [Sporosarcina psychrophila]; 55 °C (purified enzyme, half-life is 10 min) [Sporosarcina psychrophila]
Purification: native enzyme 48fold by ammonium sulfate fractionation, anion exchange and hydrophobic interaction chromatography , and gel filtration to over 95% purity [Sporosarcina psychrophila]

Lu, J.; Zhang, Y.; Sun, D.; Jiang, W.; Wang, S.; Fang, B. The development of leucine dehydrogenase and formate dehydrogenase bifunctional enzyme cascade improves the biosynthsis of L-tert-teucine (2016), Appl. Biochem. Biotechnol., 180, 1180-1195 .
Organisms: Bacillus cereus
Substrates and products: 3,3-dimethyl-2-oxobutanoate + NH3 + NADH -> L-tert-Leu + H2O + NAD+
KM: 0.061 mM for NADH (enzyme coupled to dockerin from Clostridium thermocellum, pH 9.0, 25°C); 0.248 mM for NADH (His-tagged enzyme, pH 9.0, 25°C); 153.6 mM for 3,3-dimethyl-2-oxobutanoate (enzyme coupled to dockerin from Clostridium thermocellum, pH 9.0, 25°C); 217.7 mM for 3,3-dimethyl-2-oxobutanoate (His-tagged enzyme, pH 9.0, 25°C)
kcat: 3.1 s-1 for NADH (enzyme coupled to dockerin from Clostridium thermocellum, pH 9.0, 25°C); 5.4 s-1 for NADH (His-tagged enzyme, pH 9.0, 25°C); 19.4 s-1 for 3,3-dimethyl-2-oxobutanoate (His-tagged enzyme, pH 9.0, 25°C); 40.4 s-1 for 3,3-dimethyl-2-oxobutanoate (enzyme coupled to dockerin from Clostridium thermocellum, pH 9.0, 25°C)
kcat/KM: 0.09 mM-1 s-1 for 3,3-dimethyl-2-oxobutanoate (His-tagged enzyme, pH 9.0, 25°C); 0.26 mM-1 s-1 for 3,3-dimethyl-2-oxobutanoate (enzyme coupled to dockerin from Clostridium thermocellum, pH 9.0, 25°C); 21.8 mM-1 s-1 for NADH (His-tagged enzyme, pH 9.0, 25°C); 51.3 mM-1 s-1 for NADH (enzyme coupled to dockerin from Clostridium thermocellum, pH 9.0, 25°C)
Application: synthesis (formation of a bifunctional enzyme complex consisting of leucine dehydrogenase (LDH) and formate dehydrogenase from Candida boidinii via a miniscaffoldin for production of L-tert-leucine. Ninety-one grams of L-tert-leucine per liter with an enantiomeric purity of 99% e.e. can be obtained)

Xu, J.M.; Cheng, F.; Fu, F.T.; Hu, H.F.; Zheng, Y.G. Semi-rational engineering of leucine dehydrogenase for L-2-aminobutyric acid production (2016), Appl. Biochem. Biotechnol., 182, 898-909 .
Organisms: Bacillus cereus
Substrates and products: 2-oxobutanoate + NH3 + NADH + H+ -> L-2-aminobutanoate + H2O + NAD+; 2-oxobutanoate + NH3 + NADH + H+ <=> L-2-aminobutanoate + H2O + NAD+; L-leucine + H2O + NAD+ <=> 4-methyl-2-oxopentanoate + NH3 + NADH + H+
KM: 13.5 mM for 2-oxobutanoate (mutant Q358N, pH 7.5, 37°C); 13.53 mM for 2-oxobutanoate (mutant Q358N, pH 7.5, 37°C); 16.8 mM for 2-oxobutanoate (mutant M347G/Q358N, pH 7.5, 37°C); 21.3 mM for 2-oxobutanoate (mutant M374G, pH 7.5, 37°C); 21.33 mM for 2-oxobutanoate (mutant M347G, pH 7.5, 37°C); 22.7 mM for 2-oxobutanoate (wild-type, pH 7.5, 37°C); 22.74 mM for 2-oxobutanoate (wild-type, pH 7.5, 37°C)
kcat: 0.055 s-1 for 2-oxobutanoate (wild-type, pH 7.5, 37°C); 0.056 s-1 for 2-oxobutanoate (wild-type, pH 7.5, 37°C); 0.15 s-1 for 2-oxobutanoate (mutant Q358N, pH 7.5, 37°C); 0.46 s-1 for 2-oxobutanoate (mutant M347G, pH 7.5, 37°C); 0.461 s-1 for 2-oxobutanoate (mutant M374G, pH 7.5, 37°C); 0.826 s-1 for 2-oxobutanoate (mutant M347G/Q358N, pH 7.5, 37°C); 0.83 s-1 for 2-oxobutanoate (mutant M347G/Q358N, pH 7.5, 37°C); 1.5 s-1 for 2-oxobutanoate (mutant Q358N, pH 7.5, 37°C)
kcat/KM: 0.0025 mM-1 s-1 for 2-oxobutanoate (wild-type, pH 7.5, 37°C); 0.0217 mM-1 s-1 for 2-oxobutanoate (mutant M374G, pH 7.5, 37°C); 0.022 mM-1 s-1 for 2-oxobutanoate (mutant M347G, pH 7.5, 37°C); 0.0492 mM-1 s-1 for 2-oxobutanoate (mutant M347G/Q358N, pH 7.5, 37°C); 0.05 mM-1 s-1 for 2-oxobutanoate (mutant M347G/Q358N, pH 7.5, 37°C); 0.11 mM-1 s-1 for 2-oxobutanoate (mutant Q358N, pH 7.5, 37°C); 0.1112 mM-1 s-1 for 2-oxobutanoate (mutant Q358N, pH 7.5, 37°C)
Specific activity: 2.6 µmol/min/mg (wild-type, pH 7.5, 37°C); 8.88 µmol/min/mg (mutant M374G, pH 7.5, 37°C); 10.4 µmol/min/mg (mutant M347G/Q358N, pH 7.5, 37°C); 11.94 µmol/min/mg (mutant Q358N, pH 7.5, 37°C)
Variants: M347G (251% of wild-type activity); M347G (341% of wild-type activity); M347G/Q358N (400% of wild-type activity); M347N (228% of wild-type activity); N262N (121% of wild-type activity); N70F (128% of wild-type activity); Q358N (310% of wild-type activity); Q358N (459% of wild-type activity); Q358T (248% of wild-type activity); Q358T (257% of wild-type activity)
Crystal structure: homology modeling of structure and semirational engineering to increase the catalytic efficiency; modeling of structure. Active site residues Lys81, Asp116, and Lys69 are catalytically important. Lys81 linkes the -OH group of the substrate 2-oxobutanoate by a 2.3-A long H-bond, and Asp116 is involved in proton transfer during catalysis
Application: synthesis (enzyme cascade from threonine to synthesis of L-2-aminobutanoate. In this cascade, the threonine deaminase is used for threonine to 2-oxobutanoate, then LeuDH mutant and formate dehydrogenase are used for synthesis of L-2-aminobutanoate. Under optimized conditions, 1 M threonine is catalyzed by whole cells of Escherichia coli harboring the enzymes in 12 h in sodium phosphate buffer to the optically pure L-2-aminobutanoate with a yield of 99% and ee above 99%)

Zhu, L.; Wu, Z.; Jin, J.M.; Tang, S.Y. Directed evolution of leucine dehydrogenase for improved efficiency of L-tert-leucine synthesis (2016), Appl. Microbiol. Biotechnol., 100, 5805-5813 .
Organisms: Lysinibacillus sphaericus
Protein: LS41612_09210 (Q76GS2)
Substrates and products: 3,3-dimethyl-2-oxobutanoate + NH3 + NADH -> L-tert-Leu + H2O + NAD+
KM: 0.04 mM for NADH (mutant A43V/D124E , pH 10.0, 30°C); 0.2 mM for NADH (wild-type, pH 10.0, 30°C); 2.6 mM for 3,3-dimethyl-2-oxobutanoate (mutant A43V/D124E , pH 10.0, 30°C); 12 mM for 3,3-dimethyl-2-oxobutanoate (wild-type, pH 10.0, 30°C)
kcat: 31 s-1 for 3,3-dimethyl-2-oxobutanoate (wild-type, pH 10.0, 30°C); 34 s-1 for 3,3-dimethyl-2-oxobutanoate (mutant A43V/D124E , pH 10.0, 30°C); 96 s-1 for NADH (wild-type, pH 10.0, 30°C); 110 s-1 for NADH (mutant A43V/D124E , pH 10.0, 30°C)
kcat/KM: 2.6 mM-1 s-1 for 3,3-dimethyl-2-oxobutanoate (wild-type, pH 10.0, 30°C); 13 mM-1 s-1 for 3,3-dimethyl-2-oxobutanoate (mutant A43V/D124E , pH 10.0, 30°C); 480 mM-1 s-1 for NADH (wild-type, pH 10.0, 30°C); 2800 mM-1 s-1 for NADH (mutant A43V/D124E , pH 10.0, 30°C)
Variants: A43V/D124E (mutant shows improved efficiency of L-tert-leucine synthesis, 5fold increase in catalyic efficiency compared to wild-type)
Application: synthesis (high-throughput screening method for L-tert-leucine synthesis and directed evolution strategy to engineer LeuDH for improved efficiency of L-tert-leucine synthesis)
Names used: LeuDH

Liu, W.; Ma, H.; Luo, J.; Shen, W.; Xu, X.; Li, S.; Hu, Y.; Huang, H. Efficient synthesis of L-tert-leucine through reductive amination using leucine dehydrogenase and formate dehydrogenase coexpressed in recombinant E. coli (2014), Biochem. Eng. J., 91, 204-209 .
Organisms: Lysinibacillus sphaericus, Lysinibacillus sphaericus CGMCC 1.1677
Protein: LS41612_09210 (Q76GS2) [Lysinibacillus sphaericus, Lysinibacillus sphaericus CGMCC 1.1677]
Substrates and products: 3,3-dimethyl-2-oxobutanoate + NH3 + NADH -> L-tert-Leu + H2O + NAD+ [Lysinibacillus sphaericus, Lysinibacillus sphaericus CGMCC 1.1677]
Temperature optimum: 30-35 °C [Lysinibacillus sphaericus]
Cloning: expression in Escherichia coli [Lysinibacillus sphaericus]
Application: synthesis (coexpression with NAD+-dependent FDH from Candida boidinii in Escherichia coli for synthesis of L-tert-leucine. In a continuous feeding process, at an overall substrate concentration up to 1.5 M, both conversion and enantiomeric excess of >99% and space-time yield of 786 g/l/d are achieved) [Lysinibacillus sphaericus]

Tao, R.; Jiang, Y.; Zhu, F.; Yang, S. A one-pot system for production of L-2-aminobutyric acid from L-threonine by L-threonine deaminase and a NADH-regeneration system based on L-leucine dehydrogenase and formate dehydrogenase (2014), Biotechnol. Lett., 36, 835-841 .
Organisms: Bacillus cereus, Bacillus cereus DSM 31
Protein: ldh (P0A392) [Bacillus cereus, Bacillus cereus DSM 31]
Cloning: expression in Escherichia coli [Bacillus cereus]
Application: synthesis (production of L-2-aminobutanoate from L-threonine via overexpression of L-threonine deaminase from Escherichia coli, L-leucine dehydrogenase from Bacillus cereus, and formate dehydrogenase from Pseudomonas sp. in Escherichia coli with formate as a cosubstrate for NADH regeneration. 30 mol L-threonine are converted to 29.2 mol L-2-aminobutanoate with 97.3 % theoretical yield and with a productivity of 6.37 g/l/h at 50 l) [Bacillus cereus]

Zhu, W.; Li, Y.; Jia, H.; Wei, P.; Zhou, H.; Jiang, M. Expression, purification and characterization of a thermostable leucine dehydrogenase from the halophilic thermophile Laceyella sacchari (2016), Biotechnol. Lett., 38, 855-861 .
Organisms: Laceyella sacchari
Substrates and products: L-isoleucine + H2O + NAD+ -> 3-methyl-2-oxopentanoate + NH3 + NADH + H+ (69% of the activity with L-leucine); L-leucine + H2O + NAD+ -> 4-methyl-2-oxopentanoate + NH3 + NADH + H+; L-lysine + H2O + NAD+ -> 6-amino-2-oxohexanoate + NH3 + NADH + H+ (69% of the activity with L-leucine); L-valine + H2O + NAD+ -> 3-methyl-2-oxobutanoate + NH3 + NADH + H+ (69% of the activity with L-leucine)
Inhibitors (-): KCl (0.5 M, specific activity 133 U/mg); NaCl (0.5 M, specific activity 152 U/mg)
KM: 0.094 mM for NAD+ (pH 10.5, 25°C); 1.4 mM for L-leucine (pH 10.5, 25°C)
Specific activity: 133 µmol/min/mg (substrate L-leucine, presence of 0.5 M KCl, pH 10.5, 25°C); 152 µmol/min/mg (substrate L-leucine, presence of 0.5 M NaCl, pH 10.5, 25°C); 183 µmol/min/mg (substrate L-leucine, pH 10.5, 25°C); 327 µmol/min/mg (substrate L-leucine, pH 10.5, 60°C)
Subunits: x * 41030, calculated; catalytic triad consists of residues Lys 68, Lys 80 and Asp 115
pH optimum: 10.5
pH range: 9.5-11
Temperature optimum: 60 °C
pH stability: 8-11 (stable for at least 10 h)
Thermal stability: 65 °C (half-life 2.7 h); 70 °C (half-life 1.5 h)

Jiang, W.; Sun, D.; Lu, J.; Wang, Y.; Wang, S.; Zhang, Y.; Fang, B. A cold-adapted leucine dehydrogenase from marine bacterium Alcanivorax dieselolei Characterization and l-tert-leucine production (2016), Eng. Life Sci., 16, 283-289 .
Organisms: Alcanivorax dieselolei
Substrates and products: 3,3-dimethyl-2-oxobutanoate + NH3 + NADH -> L-tert-Leu + H2O + NAD+
KM: 0.1 mM for NADH (pH 7.0, temperature not specified in the publication); 100 mM for 3,3-dimethyl-2-oxobutanoate (pH 7.0, temperature not specified in the publication)
kcat: 1.1 s-1 for NADH (pH 7.0, temperature not specified in the publication); 10.4 s-1 for 3,3-dimethyl-2-oxobutanoate (pH 7.0, temperature not specified in the publication)
kcat/KM: 0.1 mM-1 s-1 for 3,3-dimethyl-2-oxobutanoate (pH 7.0, temperature not specified in the publication); 11 mM-1 s-1 for NADH (pH 7.0, temperature not specified in the publication)
Specific activity: 0.88 µmol/min/mg (pH 7.0, temperature not specified in the publication)
Subunits: x * 36700, calculated
pH optimum: 6.5
Temperature optimum: 30 °C
Temperature range: 37 °C (more than 90% of maximum activity)
pH stability: 6-8

Zhang, Y.; Wang, Y.; Wang, S.; Fang, B. Engineering bi-functional enzyme complex of formate dehydrogenase and leucine dehydrogenase by peptide linker mediated fusion for accelerating cofactor regeneration (2017), Eng. Life Sci., 17, 989-996 .
Organisms: Bacillus cereus, Bacillus cereus ATCC 10987
Protein: Q731C9 [Bacillus cereus, Bacillus cereus ATCC 10987]
Substrates and products: trimethylpyruvate + NH3 + NADH + H+ -> L-tert-leucine + H2O + NAD+ [Bacillus cereus, Bacillus cereus ATCC 10987]
KM: 0.0223 mM for NADH (pH 10.0, 30°C, fusion enzyme F-S1_L) [Bacillus cereus]; 0.0279 mM for NADH (pH 10.0, 30°C, fusion enzyme F-R3-L) [Bacillus cereus]; 0.0349 mM for NADH (pH 10.0, 30°C, fusion enzyme F-S3-L) [Bacillus cereus]; 0.0415 mM for NADH (pH 10.0, 30°C, fusion enzyme F-DL-L) [Bacillus cereus]; 0.0436 mM for NADH (pH 10.0, 30°C, fusion enzyme F-R2-L) [Bacillus cereus]; 0.051 mM for NADH (pH 10.0, 30°C, fusion enzyme F-R1-L) [Bacillus cereus]; 0.0605 mM for NADH (pH 10.0, 30°C, wild-type enzyme) [Bacillus cereus]; 0.151 mM for NADH (pH 10.0, 30°C, fusion enzyme F-S2_L) [Bacillus cereus]
pH optimum: 10 (assay at) [Bacillus cereus]
Temperature optimum: 30 °C (assay at) [Bacillus cereus]
Cloning: a series of bifunctional enzyme complexes are produced by fusing leucine dehydrogenase and formate dehydrogenase with different peptide linkers, which are expressed in Escherichia coli, purified, and exhibit varied parental enzyme activities and varied L-tert leucine catalytic efficiency. The enzymatic reaction system for L-tert-leucine production and cofactor regeneration with suitable peptide linker is potentially more excellent than free enzymes with lower labor-cost on purification, better thermal stability and higher catalytic efficiency compared with the free coupling of parental enzymes [Bacillus cereus]
Application: drug development (construction of bifunctional formate dehydrogenase and leucine dehydrogenase enzymatic complex for efficient cofactor regeneration and L-tert leucine biotransformation. L-tert leucine is a widely used chiral building block in many asymmetric reactions for the synthesis of anti-tumor and anti-HIV drugs) [Bacillus cereus]

Mahdizadehdehosta, R.; Kianmehr, A.; Khalili, A. Isolation and characterization of leucine dehydrogenase from a thermophilic Citrobacter freundii JK-91 strain isolated from Jask Port (2013), Iran. J. Microbiol., 5, 278-284 .
Organisms: Citrobacter freundii, Citrobacter freundii JK-91
Substrates and products: L-leucine + H2O + NAD+ -> 4-methyl-2-oxopentanoate + NH3 + NADH + H+ [Citrobacter freundii, Citrobacter freundii JK-91]; no substrates: D-leucine, L-arginine, aspartate, glycine, L-threonine [Citrobacter freundii, Citrobacter freundii JK-91]
Cofactors: no cofactor: NADP+, NADPH [Citrobacter freundii]; NAD+ [Citrobacter freundii]; NADH [Citrobacter freundii]
Inhibitors (-): not inhibitory: EDTA, Ca2+, Mg2+ [Citrobacter freundii]
KM: 1.2 mM for L-leucine (pH not specified in the publication, temperature not specified in the publication) [Citrobacter freundii]
Specific activity: 320 µmol/min/mg (pH not specified in the publication, temperature not specified in the publication) [Citrobacter freundii]
Subunits: octamer (8 * 40000, SDS-PAGE) [Citrobacter freundii]
Molecular weight: 320000 Da (gel filtration) [Citrobacter freundii]
pH optimum: 10.5 [Citrobacter freundii]
pH range: 9-11 [Citrobacter freundii]
Temperature optimum: 60 °C [Citrobacter freundii]
Temperature range: 60-75 °C [Citrobacter freundii]

Li, J.; Pan, J.; Zhang, J.; Xu, J. Stereoselective synthesis of L-tert-leucine by a newly cloned leucine dehydrogenase from Exiguobacterium sibiricum (2014), J. Mol. Catal. B, 105, 11-17 .
Organisms: Exiguobacterium sibiricum
Substrates and products: 2-oxobutanoate + NH3 + NADH + H+ <=> L-2-aminobutanoate + H2O + NAD+; 2-oxophenylacetic acid + NH3 + NADH + H+ <=> 2-aminophenylacetic acid + H2O + NAD+; 3,3-dimethyl-2-oxobutanoate + NH3 + NADH + H+ <=> L-tert-Leu + H2O + NAD+; 3-methyl-2-oxobutanoate + NH3 + NADH + H+ <=> L-valine + H2O + NAD+; 4-methyl-2-oxopentanoate + NH3 + NADH + H+ <=> L-leucine + H2O + NAD+; L-isoleucine + H2O + NAD+ <=> 3-methyl-2-oxopentanoate + NH3 + NADH + H+; L-leucine + H2O + NAD+ <=> 4-methyl-2-oxopentanoate + NH3 + NADH + H+; L-valine + H2O + NAD+ <=> 3-methyl-2-oxobutanoate + NH3 + NADH + H+
Inhibitors (-): Ag+ (1 mM, no residual activity); Cu2+ (1 mM, 58.7% residual activity); Fe3+ (1 mM, no residual activity); Mn2+ (1 mM, 32.7% residual activity)
KM: 0.077 mM for NADH (pH 9.5, 30°C); 0.49 mM for NAD+ (pH 9.5, 30°C); 0.8 mM for L-leucine (pH 9.5, 30°C); 16.8 mM for 3,3-dimethyl-2-oxobutanoate (pH 9.5, 30°C)
Thermal stability: 50 °C (half-life 11 h); 60 °C (half-life 3.1 h)
Cloning: expression in Escherichia coli
Application: synthesis (coexpression with Bacillus megaterium glucose dehydrogenase in Escherichia coli for the production of L-tert-leucine. A decagram preparation of L-tert-leucine is performed at a substrate concentration of 0.6 M in 1 l scale with 99% conversion after 5.5 h, resulting in 80.1% yield and > 99% enantiomeric excess)

Zhou, F.; Mu, X.; Nie, Y.; Xu, Y. Enhanced catalytic efficiency and coenzyme affinity of leucine dehydrogenase by comprehensive screening strategy for L-tert-leucine synthesis (2021), Appl. Microbiol. Biotechnol., 105, 3625-3634 .
Organisms: Bacillus cereus
Protein: A0A068FCF1
Substrates and products: trimethylpyruvate + NH3 + NADH + H+ -> L-tert-leucine + H2O + NAD+
KM: 0.1 mM for NADH (mutant E24V/E116V, pH 8.5, 30°C); 0.154 mM for NADH (mutant E24A/D126E, pH 8.5, 30°C); 0.25 mM for NADH (mutant E116V, pH 8.5, 30°C); 0.27 mM for NADH (mutant D126E, pH 8.5, 30°C); 0.28 mM for NADH (wild-type, pH 8.5, 30°C); 7.9 mM for trimethylpyruvate (mutant E24V/E116V, pH 8.5, 30°C); 10.7 mM for trimethylpyruvate (mutant E116V, pH 8.5, 30°C); 17.6 mM for trimethylpyruvate (mutant E24A/D126E, pH 8.5, 30°C); 23.2 mM for trimethylpyruvate (mutant D126E, pH 8.5, 30°C); 60.8 mM for trimethylpyruvate (wild-type, pH 8.5, 30°C)
kcat: 33.7 s-1 for NADH (wild-type, pH 8.5, 30°C); 35.1 s-1 for NADH (mutant E24V/E116V, pH 8.5, 30°C); 42.6 s-1 for NADH (mutant E24A/D126E, pH 8.5, 30°C); 50.9 s-1 for NADH (mutant D126E, pH 8.5, 30°C); 60.5 s-1 for NADH (mutant E116V, pH 8.5, 30°C); 60.5 s-1 for trimethylpyruvate (mutant E116V, pH 8.5, 30°C); 66.2 s-1 for trimethylpyruvate (mutant E24V/E116V, pH 8.5, 30°C); 77.4 s-1 for trimethylpyruvate (mutant D126E, pH 8.5, 30°C); 93.3 s-1 for trimethylpyruvate (mutant E24A/D126E, pH 8.5, 30°C); 94.1 s-1 for trimethylpyruvate (wild-type, pH 8.5, 30°C)
kcat/KM: 1.55 mM-1 s-1 for trimethylpyruvate (wild-type, pH 8.5, 30°C); 3.34 mM-1 s-1 for trimethylpyruvate (mutant D126E, pH 8.5, 30°C); 5.31 mM-1 s-1 for trimethylpyruvate (mutant E24A/D126E, pH 8.5, 30°C); 5.63 mM-1 s-1 for trimethylpyruvate (mutant E116V, pH 8.5, 30°C); 8.36 mM-1 s-1 for trimethylpyruvate (mutant E24V/E116V, pH 8.5, 30°C); 118.5 mM-1 s-1 for NADH (wild-type, pH 8.5, 30°C); 188.6 mM-1 s-1 for NADH (mutant D126E, pH 8.5, 30°C); 241.9 mM-1 s-1 for NADH (mutant E116V, pH 8.5, 30°C); 276.8 mM-1 s-1 for NADH (mutant E24A/D126E, pH 8.5, 30°C); 350.9 mM-1 s-1 for NADH (mutant E24V/E116V, pH 8.5, 30°C)
Variants: D126E (2fold increase in kcat/Km value for trimethylpyruvate); E116V (3fold increase in kcat/Km value for trimethylpyruvate); E24A/D126E (affinity for trimethylpyruvate and NADH is increased by 7.7- and 2.8fold, respectively); E24V/E116V (5fold increase in kcat/Km value for trimethylpyruvate)
Application: synthesis (production of L-tert-leucine. A coupled reaction comprising LeuDH with glucose dehydrogenase of Bacillus amyloliquefaciens results in substrate inhibition at high trimethylpyruvate concentrations (0.5 M), which is overcome by batch-feeding of the substrate. The total turnover number and specific space-time conversion of 0.57 M substrate increases to 11400 and 22.8 mmol per h and l and g, respectively)

Zhou, J.; Wang, Y.; Chen, J.; Xu, M.; Yang, T.; Zheng, J.; Zhang, X.; Rao, Z. Rational engineering of Bacillus cereus leucine dehydrogenase towards alpha-keto acid reduction for improving unnatural amino acid production (2019), Biotechnol. J., 14, e1800253 .
Organisms: Bacillus cereus, Bacillus cereus DSM 31
Protein: ldh (P0A392) [Bacillus cereus, Bacillus cereus DSM 31]
Substrates and products: 2-oxo-3-methylbutanoate + NH3 + NADH + H+ -> L-2-amino-3-methylbutanoate + H2O + NAD+ [Bacillus cereus, Bacillus cereus DSM 31]; 2-oxobutanoate + NH3 + NADH + H+ -> L-2-aminobutanoate + H2O + NAD+ [Bacillus cereus, Bacillus cereus DSM 31]; 2-oxopentanoate + NH3 + NADH + H+ -> L-2-aminopentanoate + H2O + NAD+ [Bacillus cereus, Bacillus cereus DSM 31]; 4-methyl-2-oxopentanoate + NH3 + NADH + H+ -> L-4-methyl-2-aminopentanoate + H2O + NAD+ [Bacillus cereus, Bacillus cereus DSM 31]; oxo(phenyl)acetate + NH3 + NADH + H+ -> amino(phenyl)acetate + H2O + NAD+ [Bacillus cereus]; trimethylpyruvate + NH3 + NADH + H+ -> L-tert-leucine + H2O + NAD+ [Bacillus cereus, Bacillus cereus DSM 31]
KM: 0.07 mM for NADH (mutant E116V, pH 9.5, 35°C) [Bacillus cereus]; 0.09 mM for NADH (mutant T45M/E116V, pH 9.5, 35°C) [Bacillus cereus]; 0.17 mM for NADH (wild-type, pH 9.5, 35°C) [Bacillus cereus]; 0.22 mM for NADH (mutant T45M, pH 9.5, 35°C) [Bacillus cereus]; 0.38 mM for 4-methyl-2-oxopentanoate (mutant E116V, pH 9.5, 35°C) [Bacillus cereus]; 0.41 mM for 2-oxopentanoate (mutant T45M/E116V, pH 9.5, 35°C) [Bacillus cereus]; 0.705 mM for 2-oxobutanoate (mutant E116V, pH 9.5, 35°C) [Bacillus cereus]; 0.73 mM for 2-oxo-3-methylbutanoate (mutant E116V, pH 9.5, 35°C) [Bacillus cereus]; 0.75 mM for oxo(phenyl)acetate (mutant E116V, pH 9.5, 35°C) [Bacillus cereus]; 0.89 mM for 4-methyl-2-oxopentanoate (mutant T45M/E116V, pH 9.5, 35°C) [Bacillus cereus]; 0.93 mM for 2-oxo-3-methylbutanoate (mutant T45M/E116V, pH 9.5, 35°C) [Bacillus cereus]; 1.12 mM for oxo(phenyl)acetate (mutant T45M/E116V, pH 9.5, 35°C) [Bacillus cereus]; 1.14 mM for 2-oxopentanoate (mutant E116V, pH 9.5, 35°C) [Bacillus cereus]; 1.15 mM for trimethylpyruvate (mutant T45M, pH 9.5, 35°C) [Bacillus cereus]; 1.41 mM for 4-methyl-2-oxopentanoate (wild-type, pH 9.5, 35°C) [Bacillus cereus]; 1.43 mM for 2-oxopentanoate (wild-type, pH 9.5, 35°C) [Bacillus cereus]; 1.7 mM for 2-oxobutanoate (mutant T45M, pH 9.5, 35°C) [Bacillus cereus]; 1.71 mM for trimethylpyruvate (mutant E116V, pH 9.5, 35°C) [Bacillus cereus]; 1.72 mM for 4-methyl-2-oxopentanoate (mutant T45M, pH 9.5, 35°C) [Bacillus cereus]; 1.89 mM for 2-oxobutanoate (wild-type, pH 9.5, 35°C) [Bacillus cereus]; 1.99 mM for 2-oxopentanoate (mutant T45M, pH 9.5, 35°C) [Bacillus cereus]; 1.99 mM for oxo(phenyl)acetate (mutant T45M, pH 9.5, 35°C) [Bacillus cereus]; 2.47 mM for 2-oxo-3-methylbutanoate (wild-type, pH 9.5, 35°C) [Bacillus cereus]; 2.54 mM for 2-oxo-3-methylbutanoate (mutant T45M, pH 9.5, 35°C) [Bacillus cereus]; 2.65 mM for 2-oxobutanoate (mutant T45M/E116V, pH 9.5, 35°C) [Bacillus cereus]; 2.65 mM for trimethylpyruvate (mutant T45M/E116V, pH 9.5, 35°C) [Bacillus cereus]; 3.7-5 mM for trimethylpyruvate (wild-type, pH 9.5, 35°C) [Bacillus cereus]; 9.38 mM for oxo(phenyl)acetate (wild-type, pH 9.5, 35°C) [Bacillus cereus]
kcat: 0.006 s-1 for trimethylpyruvate (mutant T45M, pH 9.5, 35°C) [Bacillus cereus]; 0.016 s-1 for trimethylpyruvate (wild-type, pH 9.5, 35°C) [Bacillus cereus]; 0.033 s-1 for trimethylpyruvate (mutant E116V, pH 9.5, 35°C) [Bacillus cereus]; 0.036 s-1 for trimethylpyruvate (mutant T45M/E116V, pH 9.5, 35°C) [Bacillus cereus]; 0.06 s-1 for oxo(phenyl)acetate (mutant T45M, pH 9.5, 35°C) [Bacillus cereus]; 0.101 s-1 for oxo(phenyl)acetate (mutant E116V, pH 9.5, 35°C) [Bacillus cereus]; 0.129 s-1 for 2-oxopentanoate (mutant T45M/E116V, pH 9.5, 35°C) [Bacillus cereus]; 0.149 s-1 for 2-oxobutanoate (wild-type, pH 9.5, 35°C) [Bacillus cereus]; 0.168 s-1 for 2-oxobutanoate (mutant E116V, pH 9.5, 35°C) [Bacillus cereus]; 0.174 s-1 for 2-oxobutanoate (mutant T45M, pH 9.5, 35°C) [Bacillus cereus]; 0.182 s-1 for oxo(phenyl)acetate (wild-type, pH 9.5, 35°C) [Bacillus cereus]; 0.214 s-1 for oxo(phenyl)acetate (mutant T45M/E116V, pH 9.5, 35°C) [Bacillus cereus]; 0.284 s-1 for 2-oxobutanoate (mutant T45M/E116V, pH 9.5, 35°C) [Bacillus cereus]; 0.286 s-1 for NADH (mutant T45M/E116V, pH 9.5, 35°C) [Bacillus cereus]; 0.332 s-1 for 2-oxopentanoate (wild-type, pH 9.5, 35°C) [Bacillus cereus]; 0.382 s-1 for 2-oxo-3-methylbutanoate (mutant T45M/E116V, pH 9.5, 35°C) [Bacillus cereus]; 0.384 s-1 for 2-oxopentanoate (mutant E116V, pH 9.5, 35°C) [Bacillus cereus]; 0.385 s-1 for 4-methyl-2-oxopentanoate (mutant T45M/E116V, pH 9.5, 35°C) [Bacillus cereus]; 0.467 s-1 for 4-methyl-2-oxopentanoate (wild-type, pH 9.5, 35°C) [Bacillus cereus]; 0.478 s-1 for 2-oxo-3-methylbutanoate (wild-type, pH 9.5, 35°C) [Bacillus cereus]; 0.532 s-1 for 4-methyl-2-oxopentanoate (mutant T45M, pH 9.5, 35°C) [Bacillus cereus]; 0.543 s-1 for 4-methyl-2-oxopentanoate (mutant E116V, pH 9.5, 35°C) [Bacillus cereus]; 0.544 s-1 for NADH (wild-type, pH 9.5, 35°C) [Bacillus cereus]; 0.552 s-1 for NADH (mutant T45M, pH 9.5, 35°C) [Bacillus cereus]; 0.588 s-1 for 2-oxopentanoate (mutant T45M, pH 9.5, 35°C) [Bacillus cereus]; 0.659 s-1 for 2-oxo-3-methylbutanoate (mutant E116V, pH 9.5, 35°C) [Bacillus cereus]; 0.702 s-1 for 2-oxo-3-methylbutanoate (mutant T45M, pH 9.5, 35°C) [Bacillus cereus]; 1.3 s-1 for NADH (mutant E116V, pH 9.5, 35°C) [Bacillus cereus]
kcat/KM: 0.004 mM-1 s-1 for trimethylpyruvate (wild-type, pH 9.5, 35°C) [Bacillus cereus]; 0.005 mM-1 s-1 for trimethylpyruvate (mutant T45M, pH 9.5, 35°C) [Bacillus cereus]; 0.014 mM-1 s-1 for trimethylpyruvate (mutant T45M/E116V, pH 9.5, 35°C) [Bacillus cereus]; 0.019 mM-1 s-1 for trimethylpyruvate (mutant E116V, pH 9.5, 35°C) [Bacillus cereus]; 0.019 mM-1 s-1 for oxo(phenyl)acetate (wild-type, pH 9.5, 35°C) [Bacillus cereus]; 0.03 mM-1 s-1 for oxo(phenyl)acetate (mutant T45M, pH 9.5, 35°C) [Bacillus cereus]; 0.079 mM-1 s-1 for 2-oxobutanoate (wild-type, pH 9.5, 35°C) [Bacillus cereus]; 0.102 mM-1 s-1 for 2-oxobutanoate (mutant T45M, pH 9.5, 35°C) [Bacillus cereus]; 0.107 mM-1 s-1 for 2-oxobutanoate (mutant T45M/E116V, pH 9.5, 35°C) [Bacillus cereus]; 0.134 mM-1 s-1 for oxo(phenyl)acetate (mutant E116V, pH 9.5, 35°C) [Bacillus cereus]; 0.191 mM-1 s-1 for oxo(phenyl)acetate (mutant T45M/E116V, pH 9.5, 35°C) [Bacillus cereus]; 0.194 mM-1 s-1 for 2-oxo-3-methylbutanoate (wild-type, pH 9.5, 35°C) [Bacillus cereus]; 0.232 mM-1 s-1 for 2-oxopentanoate (wild-type, pH 9.5, 35°C) [Bacillus cereus]; 0.238 mM-1 s-1 for 2-oxobutanoate (mutant E116V, pH 9.5, 35°C) [Bacillus cereus]; 0.276 mM-1 s-1 for 2-oxo-3-methylbutanoate (mutant T45M, pH 9.5, 35°C) [Bacillus cereus]; 0.295 mM-1 s-1 for 2-oxopentanoate (mutant T45M, pH 9.5, 35°C) [Bacillus cereus]; 0.309 mM-1 s-1 for 4-methyl-2-oxopentanoate (mutant T45M, pH 9.5, 35°C) [Bacillus cereus]; 0.315 mM-1 s-1 for 2-oxopentanoate (mutant T45M/E116V, pH 9.5, 35°C) [Bacillus cereus]; 0.332 mM-1 s-1 for 4-methyl-2-oxopentanoate (wild-type, pH 9.5, 35°C) [Bacillus cereus]; 0.337 mM-1 s-1 for 2-oxopentanoate (mutant E116V, pH 9.5, 35°C) [Bacillus cereus]; 0.413 mM-1 s-1 for 2-oxo-3-methylbutanoate (mutant T45M/E116V, pH 9.5, 35°C) [Bacillus cereus]; 0.433 mM-1 s-1 for 4-methyl-2-oxopentanoate (mutant T45M/E116V, pH 9.5, 35°C) [Bacillus cereus]; 0.902 mM-1 s-1 for 2-oxo-3-methylbutanoate (mutant E116V, pH 9.5, 35°C) [Bacillus cereus]; 1.44 mM-1 s-1 for 4-methyl-2-oxopentanoate (mutant E116V, pH 9.5, 35°C) [Bacillus cereus]; 2.46 mM-1 s-1 for NADH (mutant T45M, pH 9.5, 35°C) [Bacillus cereus]; 3.18 mM-1 s-1 for NADH (mutant T45M/E116V, pH 9.5, 35°C) [Bacillus cereus]; 3.18 mM-1 s-1 for NADH (wild-type, pH 9.5, 35°C) [Bacillus cereus]; 18.7 mM-1 s-1 for NADH (mutant E116V, pH 9.5, 35°C) [Bacillus cereus]
Variants: E116V (123% of wild-type specific activity. Variant is associated with the presence of more hydrophobic tunnels that allow easy substrate diffusion) [Bacillus cereus]; T45M (an additional hydrogen bond in beta5 fold is formed, which results in a more rigid beta5 fold leading to better stability) [Bacillus cereus]; T45M/E116V (mutant displays higher productivities, melting temperature and half-lives of thermal inactivation are increased compared to wild type) [Bacillus cereus]
Thermal stability: 48.4 °C (melting temperature of wild-type) [Bacillus cereus]; 58 °C (melting temperature of mutant T45M) [Bacillus cereus]; 62.2 °C (melting temperature of mutant E116V) [Bacillus cereus]; 62.8 °C (melting temperature of mutant T45M/E116V) [Bacillus cereus]

Meng, X.; Yang, L.; Liu, Y.; Wang, H.; Shen, Y.; Wei, D. Identification and rational engineering of a high substrate-tolerant leucine dehydrogenase effective for the synthesis of L-tert-leucine (2021), ChemCatChem, 13, 3340-3349 .
Organisms: Roseibium aggregatum
Substrates and products: 2-oxobutanoate + NH3 + NADH + H+ -> L-2-aminobutanoate + H2O + NAD+; 2-oxopentanoate + NH3 + NADH + H+ -> L-2-aminopentanoate + H2O + NAD+; 2-oxopropanoate + NH3 + NADH + H+ -> L-alanine + H2O + NAD+; 4-methyl-2-oxopentanoate + NH3 + NADH + H+ -> L-4-methyl-2-aminopentanoate + H2O + NAD+; L-tert-leucine + H2O + NAD+ -> trimethylpyruvate + NH3 + NADH + H+; oxo(phenyl)acetate + NH3 + NADH + H+ -> amino(phenyl)acetate + H2O + NAD+; trimethylpyruvate + NH3 + NADH + H+ -> L-tert-leucine + H2O + NAD+
KM: 0.02 mM for NADH (mutant D153N/H191N, pH 8, 30°C); 0.04 mM for NADH (mutant D153N, pH 8, 30°C); 0.05 mM for NADH (mutant P130V, pH 8, 30°C); 0.07 mM for NADH (mutant H191N, pH 8, 30°C); 0.078 mM for NAD+ (wild-type, pH 8, 30°C); 0.09 mM for trimethylpyruvate (mutant H191N, pH 8, 30°C); 0.096 mM for trimethylpyruvate (wild-type, pH 8, 30°C); 0.1 mM for trimethylpyruvate (mutant D153N/H191N, pH 8, 30°C); 0.12 mM for trimethylpyruvate (mutant D153N, pH 8, 30°C); 0.3 mM for trimethylpyruvate (mutant P130V, pH 8, 30°C); 0.43 mM for NADH (wild-type, pH 8, 30°C); 5.05 mM for L-tert-leucine (wild-type, pH 8, 30°C)
kcat: 33.9 s-1 for L-tert-leucine (wild-type, pH 8, 30°C); 347 s-1 for NADH (wild-type, pH 8, 30°C); 347 s-1 for trimethylpyruvate (wild-type, pH 8, 30°C); 571 s-1 for NADH (mutant D153N, pH 8, 30°C); 571 s-1 for NADH (mutant H191N, pH 8, 30°C); 617 s-1 for NADH (mutant P130V, pH 8, 30°C); 688 s-1 for NADH (mutant D153N/H191N, pH 8, 30°C)
kcat/KM: 6.7 mM-1 s-1 for L-tert-leucine (wild-type, pH 8, 30°C); 43 mM-1 s-1 for NADH (wild-type, pH 8, 30°C); 434.6 mM-1 s-1 for NAD+ (wild-type, pH 8, 30°C); 808 mM-1 s-1 for NADH (wild-type, pH 8, 30°C); 2058 mM-1 s-1 for trimethylpyruvate (mutant D153N, pH 8, 30°C); 3618 mM-1 s-1 for trimethylpyruvate (mutant P130V, pH 8, 30°C); 3620 mM-1 s-1 for trimethylpyruvate (wild-type, pH 8, 30°C); 4794 mM-1 s-1 for trimethylpyruvate (mutant H191N, pH 8, 30°C); 7165 mM-1 s-1 for trimethylpyruvate (mutant D153N/H191N, pH 8, 30°C); 7936 mM-1 s-1 for NADH (mutant H191N, pH 8, 30°C); 12348 mM-1 s-1 for NADH (mutant P130V, pH 8, 30°C); 15013 mM-1 s-1 for NADH (mutant D153N, pH 8, 30°C); 40465 mM-1 s-1 for NADH (mutant D153N/H191N, pH 8, 30°C)
Specific activity: 556.6 µmol/min/mg (substrate trimethylpyruvate, wild-type, pH 8, 30°C); 1410 µmol/min/mg (substrate oxo(phenyl)acetate, wild-type, pH 8, 30°C); 1710 µmol/min/mg (substrate oxo(phenyl)acetate, mutant D153N/H191N, pH 8, 30°C); 1743 µmol/min/mg (substrate 2-oxopropanoate, wild-type, pH 8, 30°C); 2217 µmol/min/mg (substrate 2-oxopropanoate, mutant D153N/H191N, pH 8, 30°C); 9046 µmol/min/mg (substrate 4-methyl-2-oxopentanoate, wild-type, pH 8, 30°C); 13099 µmol/min/mg (substrate 2-aminopentanoate, wild-type, pH 8, 30°C); 15871 µmol/min/mg (substrate 2-oxobutanoate, wild-type, pH 8, 30°C); 19609 µmol/min/mg (substrate 4-methyl-2-oxopentanoate, mutant D153N/H191N, pH 8, 30°C); 23654 µmol/min/mg (substrate 2-aminopentanoate, mutant D153N/H191N, pH 8, 30°C); 31256 µmol/min/mg (substrate 2-oxobutanoate, mutant D153N/H191N, pH 8, 30°C)
Variants: D153 N/H191 N (25fold improved affinity for NADH and with 50fold enhanced catalytic efficiency); D153N (affinity for NADH is improved, 11.3fold decrease in Km value for NADH); H191N (affinity for NADH is improved, 6.0fold decrease in Km value for NADH); P130V (affinity for NADH is improved, 8.6fold decrease in Km value for NADH)
pH optimum: 8
pH range: 8-10 (more than 70% of maximum activity)
Temperature optimum: 40 °C
Thermal stability: 30 °C (half-life 72 h); 35 °C (half-life 48 h); 40 °C (half-life 20 h)
Cloning: expression in Escherichia coli